A lipid-related gene of Rattus norvegicus (LIPID MAPS Proteome Database).

KEGG pathways: Glycosylphosphatidylinositol(GPI)-anchor biosynthesis; Metabolic pathways
Reactome pathways: Attachment of GPI anchor to uPAR; Metabolism of proteins; Post-translational modification: synthesis of GPI-anchored proteins; Post-translational protein modification
GO function: cysteine-type endopeptidase activity (IEA); GPI-anchor transamidase activity (ISS)
GO process: attachment of GPI anchor to protein (IEA)
GO component: GPI-anchor transamidase complex (ISS)
Domains: GPI-anchor transamidase; Peptidase C13, legumain

Together, these records describe Pigk, phosphatidylinositol glycan anchor biosynthesis, class K (Rattus norvegicus).